Reaction: DIPEPTIDES (MNXM511494) + Peptides (MNXM588971) = POLYPEPTIDE (MNXM733331) + H2O (WATER)
Not balanced or not checked.
Compounds:
- DIPEPTIDES (MNXM511494; seedM:cpd26871), C4H6N2O3*2, charge 0, SMILES [*]C([NH3+])C(=O)NC([*])C(=O)[O-]
- Peptides (MNXM588971; seedM:cpd27839), *, charge 0, SMILES [*]
- POLYPEPTIDE (MNXM733331; seedM:cpd27803)
- H2O (WATER; mnx:WATER), H2O, charge 0, SMILES [H]O[H]

The same reaction in each source database:
- ModelSEED: H2O + POLYPEPTIDE = DIPEPTIDES + Peptides

Names: lymphocyte antigen CD26; 3.4.14.5-RXN.c; DPP IV/CD26; Gly-Pro naphthylamidase; T cell triggering molecule Tp103; X-PDAP; X-prolyl dipeptidyl aminopeptidase; Xaa-Pro-dipeptidyl-aminopeptidase; amino acyl-prolyl dipeptidyl aminopeptidase; dipeptidyl aminopeptidase IV; dipeptidyl peptidase IV; dipeptidyl-aminopeptidase IV; dipeptidyl-peptidase IV; dipeptidyl-peptide hydrolase; glycoprotein GP110; glycylproline aminopeptidase; glycylprolyl aminopeptidase; glycylprolyl dipeptidylaminopeptidase; leukocyte antigen CD26; pep X; postproline dipeptidyl aminopeptidase IV
EC numbers: 3.4.14.5 (dipeptidyl-peptidase IV)
Source identifiers: ModelSEED rxn18055
MetaNetX MNXR174419
